Organism: Aspergillus niger ATCC 1015
Core enzymes: PR-PKS, PT (UbiA)

Genes, in cluster order
- yanR (ASPNIDRAFT_44961; EHA22192.1; 888 aa, +): transcription factor YanR
- yanC (ASPNIDRAFT_54844; EHA22193.1; 537 aa, -): cytochrome P450 monooxygenase YanC
- yanB (ASPNIDRAFT_44963; EHA22194.1; 368 aa, -): decarboxylase YanB
- yanG (ASPNIDRAFT_44964; EHA22195.1; 320 aa, -): UbiA-like prenyltransferase YanG
- yanA (ASPNIDRAFT_44965; EHA22196.1; 1779 aa, +): polyketide synthase YanA
- yanH (ASPNIDRAFT_193092; EHA22197.1; 517 aa, -): cytochrome P450 monooxygenase YanH
- yanI (ASPNIDRAFT_44967; EHA22198.1; 448 aa, +): acyltransferase YanI
- yanD (ASPNIDRAFT_127904; EHA22199.1; 330 aa, -): short-chain dehydrogenase/reductase YanD
- yanE (ASPNIDRAFT_192604; EHA22200.1; 257 aa, +): cupin domain-containing protein YanE
- yanF (ASPNIDRAFT_44970; EHA22201.1; 524 aa, +): FAD-linked oxidoreductase YanF

References: PMID 24684908, doi:10.1016/j.chembiol.2014.01.013

The cluster makes yanuthone D (FunBGCs FBGC00330).